Reaction: N-acetyl-D-glucosamine (MNXM1105935) [side 1] + phosphoenolpyruvate (MNXM73) [side 2] = N-acetyl-beta-D-glucosamine 6-phosphate (MNXM1364174) [side 2] + pyruvate (MNXM23) [side 2]
Mass and charge balanced. Transport between compartments.
Compounds:
- N-acetyl-D-glucosamine (MNXM1105935; chebi:506227), C8H15NO6, charge 0, SMILES CC(=O)N[C@H]1C(O)O[C@H](CO)[C@@H](O)[C@@H]1O
- phosphoenolpyruvate (MNXM73; chebi:58702), C3H2O6P, charge -3, SMILES C=C(OP(=O)([O-])[O-])C(=O)[O-]
- N-acetyl-beta-D-glucosamine 6-phosphate (MNXM1364174; chebi:58826), C8H14NO9P, charge -2, SMILES CC(=O)N[C@@H]1[C@@H](O)[C@H](O)[C@@H](COP(=O)([O-])[O-])O[C@H]1O
- pyruvate (MNXM23; chebi:15361), C3H3O3, charge -1, SMILES CC(=O)C(=O)[O-]

The same reaction in each source database:
- BiGG: N-Acetyl-D-glucosamine 6-phosphate [cytosol] + Pyruvate [cytosol] = Phosphoenolpyruvate [cytosol] + N-Acetyl-D-glucosamine [extracellular]
- BiGG: N-Acetyl-D-glucosamine 6-phosphate [cytosol] + Pyruvate [cytosol] = Phosphoenolpyruvate [cytosol] + N-Acetyl-D-glucosamine [periplasm]
- BiGG: N-Acetyl-D-glucosamine 6-phosphate [cytosol] + Pyruvate [cytosol] = Phosphoenolpyruvate [cytosol] + N-Acetyl-D-glucosamine [w]
- ModelSEED: Phosphoenolpyruvate [inside] + N-Acetyl-D-glucosamine [outside] = Pyruvate [inside] + N-Acetyl-D-glucosamine 6-phosphate [inside]
- VMH: N-acetyl-D-glucosamine [extracellular] + Phosphoenolpyruvate [cytosol] => Pyruvate [cytosol] + N-acetyl-D-glucosamine 6-phosphate(2-) [cytosol]
- VMH: N-acetyl-D-glucosamine [periplasm] + Phosphoenolpyruvate [cytosol] => Pyruvate [cytosol] + N-acetyl-D-glucosamine 6-phosphate(2-) [cytosol]

Names: N-Acetyl-D-glucosamine transport via PEP:Pyr PTS; N-Acetyl-D-glucosamine transport via PEP:Pyr PTS (periplasm); N-Acetyl-D-glucosamine transport via PEP:Pyr PTS (cell wall); ACGApts; transport of N-acetyl-D-glucosamine by PTS; N-Acetyl-D-glucosamine transport via PEP:Pyr PTS  (periplasm); ACGAptspp; RXN-12634.cp

Source identifiers: BiGG ACGApts, BiGG ACGAptspp, BiGG ACGAptsw, ModelSEED rxn05485, ModelSEED rxn08041, ModelSEED rxn23064, VMH ACGApts, VMH ACGAptspp
MetaNetX MNXR190529
